Fanconi anemia and checkpoint recovery (SBML model, repository KevinJChen/cellcollective)

Publication: PMID 26385365

The FA/BRCA pathway repairs DNA interstrand crosslinks. Mutations in this pathway cause Fanconi anemia (FA), a chromosome instability syndrome with bone marrow failure and cancer predisposition. Upon DNA damage, normal and FA cells inhibit the cell cycle progression, until the G2/M checkpoint is turned off by the checkpoint recovery, which becomes activated when the DNA damage has been repaired. Interestingly, highly damaged FA cells seem to override the G2/M checkpoint. In this study we explored with a Boolean network model and key experiments whether checkpoint recovery activation occurs in FA cells with extensive unrepaired DNA damage. Computational simulations suggested that in FA mutants checkpoint recovery activity inhibits the checkpoint components despite unrepaired DNA damage, a behavior that we did not observed in wild-type simulations. This result implies that FA cells would eventually reenter the cell cycle after a DNA damage induced G2/M checkpoint arrest, but before the damage has been fixed. We observed that FA-A cells activate the G2/M checkpoint and arrest in G2 phase, but eventually reach mitosis and divide with unrepaired DNA damage, thus resolving the initial checkpoint arrest. Based on our model result we look for ectopic activity of checkpoint recovery components. We found that checkpoint recovery components, such as PLK1, are expressed to a similar extent as normal undamaged cells do, even though FA-A cells harbor highly damaged DNA. Our results show that FA cells, despite extensive DNA damage, do not loss the capacity to express the transcriptional and protein components of checkpoint recovery that might eventually allow their division with unrepaired DNA damage. This might allow cell survival but increases the genomic instability inherent to FA individuals and promotes cancer.

Compartments: cytosol

Species
- ICL: symbol S_1; initial 0; levels 0-1. Interstrand cross links
- FANCD2I: symbol S_2; initial 0; levels 0-1. Gene ID: 55215/2175 UniProt ID: Q9NVI1/Q9BXW9 Gene Name: FANCI/FANCD2 Fanconi anemia group I protein/ Fanconi anemia group D2 protein
- TLS: symbol S_3; initial 0; levels 0-1. UniProt AccessionID: P12004 Abbreviated from PCNATLS to TLS Proliferation cell nuclear antigen (PCNA), translesion synthesis (TLS)
- FAcore: symbol S_4; initial 0; levels 0-1. FA core complex
- HRR2: symbol S_5; initial 0; levels 0-1. Homologous Recombination repair This node represents the alternative Homologous Recombination Repair Pathway
- p53: symbol S_6; initial 0; levels 0-1. Gene Name: TP53 Cellular tumor antigen p53 UniProt ID: P04637 NCBI Gene ID: 7157
- ATM: symbol S_7; initial 0; levels 0-1. Ataxia Telangiectasia Mutated UniProt ID: Q13315 Gene Name: ATM Gene ID: 472
- NUC1: symbol S_8; initial 0; levels 0-1. Nuclease mediated ICL incision
- ATR: symbol S_9; initial 0; levels 0-1. Ataxia Telangiectasia and Rad3-Related checkpoint protein Gene Name: ATR UniProt ID: Q13535 Gene ID: 545
- ADD: symbol S_10; initial 0; levels 0-1. DNA adducts
- FAHRR: symbol S_11; initial 0; levels 0-1. This node represents the proteins that act in the Homologous Recombination Repair pathway, including FANCD1N, RAD51, HRR, ssDNARPA, FANCJMLH1, MRN, and BRCA1.
- CHKREC: symbol S_12; initial 0; levels 0-1. Checkpoint Recovery Process
- NUC2: symbol S_13; initial 0; levels 0-1. Nuclease mediated ICL incision
- DSB	: symbol S_14; initial 0; levels 0-1. Double-strand break
- NHEJ: symbol S_15; initial 0; levels 0-1. DNA End Joining Repair protein For more info: http://www.ncbi.nlm.nih.gov/mesh/?term=nhej

Logical rules
- ICL: level 1 if S_1 = 1 and not (S_14 = 1); otherwise 0
   inputs: DSB	 (inhibits), ICL (activates)
   DSB inhibits ICL. ICL activates itself.
- FANCD2I: level 1 if S_4 = 1 and (S_9 = 1 or S_7 = 1 or S_14 = 1 and (S_9 = 1 or S_7 = 1)) and not (S_12 = 1); otherwise 0
   inputs: ATR (activates), CHKREC (inhibits), FAcore (activates), DSB	 (activates), ATM (activates)
   FAcore in conjunction with ATM or ATR, or DSB with ATR or ATM activate FANCD21. CHKREC inhibits FANCD21.
- TLS: level 1 if S_4 = 1 and S_10 = 1 and not (S_12 = 1) or S_10 = 1 and not (S_12 = 1); otherwise 0
   inputs: CHKREC (inhibits), FAcore (activates), ADD (activates)
   FAcore in conjunction with ADD activates TLS. CHKREC inhibits TLS. ADD activates TLS.
- FAcore: level 1 if S_1 = 1 and (S_9 = 1 or S_7 = 1) and not (S_12 = 1); otherwise 0
   inputs: ATR (activates), CHKREC (inhibits), ATM (activates), ICL (activates)
   ICL in conjunction with ATM or ATR activates FAcore. CHKREC negatively regulates FAcore.
- HRR2: level 1 if S_13 = 1 and S_15 = 1 and S_14 = 1 and S_1 = 1 and not (S_11 = 1 or S_12 = 1) or S_3 = 1 and S_14 = 1 and S_13 = 1 and not (S_11 = 1 or S_12 = 1 or S_15 = 1); otherwise 0
   inputs: NHEJ (dual effect), TLS (activates), CHKREC (inhibits), DSB	 (activates), NUC2 (activates), FAHRR (inhibits), ICL (activates)
   CHKREC inhibits HRR2. TLS in conjunction with DSB and NUC2 activates HRR2. NHEJ inhibits HRR2. FAHRR inhibits HRR2. NHEJ in conjunction with ICL, DSB, and NUC2 activates HRR2.
- p53: level 1 if S_15 = 1 and not (S_12 = 1) or S_9 = 1 and not (S_12 = 1) or S_7 = 1 and not (S_12 = 1); otherwise 0
   inputs: ATR (activates), NHEJ (activates), CHKREC (inhibits), ATM (activates)
   NHEJ, ATM, or ATR activates p53. CHKREC inhibits p53.
- ATM: level 1 if S_14 = 1 and not (S_12 = 1 or S_4 = 1) or S_9 = 1 and not (S_12 = 1 or S_4 = 1); otherwise 0
   inputs: ATR (activates), CHKREC (inhibits), DSB	 (activates), FAcore (inhibits)
   CHKREC inhibits ATM. DSB activates ATM. ATR activates ATM. FAcore inhibits ATM.
- NUC1: level 1 if S_2 = 1 and S_1 = 1; otherwise 0
   inputs: FANCD2I (activates), ICL (activates)
   FANCD21 in conjunction with ICL activates NUC1.
- ATR: level 1 if S_1 = 1 and not (S_12 = 1) or S_7 = 1 and not (S_12 = 1); otherwise 0
   inputs: CHKREC (inhibits), ATM (activates), ICL (activates)
   ICL activates ATR. ATM activates ATR. CHKREC inhibits ATR.
- ADD: level 1 if S_13 = 1 and not (S_3 = 1) or S_8 = 1 and not (S_3 = 1) or S_8 = 1 and S_13 = 1 and not (S_3 = 1); otherwise 0
   inputs: NUC1 (activates), TLS (inhibits), NUC2 (activates)
   NUC1 and NUC2 activate ADD. TLS inhibits ADD.
- FAHRR: level 1 if S_2 = 1 and S_14 = 1 and not (S_15 = 1 and S_12 = 1); otherwise 0
   inputs: NHEJ (inhibits), CHKREC (activates), FANCD2I (activates), DSB	 (activates)
   FANCD2I in conjunction with DSB activates FAHRR. NHEJ in conjunction with CHKREC inhibits FAHRR.
- CHKREC: level 1 if S_15 = 1 and not (S_14 = 1) or S_3 = 1 and not (S_14 = 1) or S_11 = 1 and not (S_14 = 1) or S_5 = 1 and not (S_14 = 1) or not (S_15 = 1 or S_3 = 1 or S_12 = 1 or S_14 = 1 or S_5 = 1 or S_10 = 1 or S_11 = 1 or S_1 = 1); otherwise 0
   inputs: NHEJ (activates), TLS (activates), CHKREC (inhibits), DSB	 (inhibits), HRR2 (activates), ADD (inhibits), FAHRR (activates), ICL (inhibits)
   ICL inhibits CHKREC. ADD inhibits CHKREC. DSB inhbits CHKREC. CHKREC inactivates itself. TLS, NHEJ, HRR2, or FAHRR activate sCHKREC.
- NUC2: level 1 if S_1 = 1 and (S_9 = 1 or S_7 = 1) and not (S_4 = 1 and S_2 = 1) or S_8 = 1 and S_6 = 1 and S_1 = 1 and not (S_4 = 1 and S_2 = 1); otherwise 0
   inputs: ATR (activates), p53 (activates), NUC1 (activates), FANCD2I (activates), FAcore (inhibits), ATM (activates), ICL (activates)
   FAcore and FANCD21 activates NUC2. ICL in conjunction with ATM or ATR activates NUC2. NUC1 in conjunction with p53 and ICL activates NUC2.
- DSB	: level 1 if S_8 = 1 and not (S_11 = 1 or S_15 = 1 or S_5 = 1) or S_13 = 1 and not (S_11 = 1 or S_15 = 1 or S_5 = 1); otherwise 0
   inputs: NUC1 (activates), NHEJ (inhibits), HRR2 (inhibits), NUC2 (activates), FAHRR (inhibits)
   NUC1 activates DSB. FAHRR inhibits DSB. NHEJ inhibits DSB. HRR2 inhibits DSB. NUC2 activates DSB.
- NHEJ: level 1 if S_13 = 1 and S_14 = 1 and not (S_12 = 1 or S_11 = 1 or S_5 = 1); otherwise 0
   inputs: CHKREC (inhibits), DSB	 (activates), HRR2 (inhibits), NUC2 (activates), FAHRR (inhibits)
   DSB in conjuction with NUC2 activates NHEJ. CHKREC, HRR2, or FAHRR inhibit NHEJ.